Organism: Homo sapiens

Components:
- VCP (Transitional endoplasmic reticulum ATPase, UniProt P55072), 6 copies
- UBXN2B (UBX domain-containing protein 2B, UniProt Q14CS0)

EC: 3.6.4.6
Rhea reactions: RHEA:13065
Evidence: physical interaction evidence used in manual assertion (ECO:0000353); intact:EBI-20736391
References: PMID 33058883, PMID 36825201, PMID 37264685, PMID 28819009

Complex: VCP-UBXN2B AAA ATPase complex
Complex Portal accession: CPX-8121
Also called: p37-p97 complex

A type II AAA ATPase that is involved in the dislocation/extraction step of its substrate proteins from cellular structures or multiprotein complexes into the cytosol where they are largely degraded by the proteasome. Dissociates the PPP1R7-PP1-PPP1R11 intermediate complex which keeps the PP1 catalytic subunit (P62136/P62140/P36873) in an inactive state enabling assembly of PP1 holoenzymes with its activating subunits.

Properties: VCP has two AAA domains, D1 and D2 that form two stacked hexameric rings with a central channel. Substrate proteins are unfolded, or stripped from partners or membranes, by inserting them into the D1 pore and threading them through the central channel followed by ejection from the D2 pore. The active hexamer is in a stair-case configuration that enables threading to be driven by a hand-over-hand mechanism in which ATP hydrolysis in the subunit at the bottom of the VCP spiral triggers the detachment of this subunit from the spiral and induces its reattachment to the substrate peptide at the top. Disassembly of PPP1R7-PP1-PPP1R11 is achieved by threading PPP1R11 through the VCP channel which is speculated to strip PPP1R11 and PPP1R7 off PP1.

Gene Ontology: ATPase complex (GO:1904949); ATP hydrolysis activity (GO:0016887); protein unfolding (GO:0043335)